Organism: Homo sapiens

Receptors in cell-cell communication lists:
- CNTFR+IL6ST: listed by ICELLNET (via LIANA), ICELLNET v2, LIANA consensus; Cytokine: type 1; PMID 7852997
- CNTFR (Ciliary neurotrophic factor receptor subunit alpha): listed by Baccin 2019 (via LIANA)
- CNTFR+IL6ST+LIFR: listed by Cellinker (via LIANA)

Ligand: CLCF1+CRLF1